Reaction: NADH (MNXM10) + H(+) (MNXM1) + dimethyl sulfide (MNXM444) + O2 (MNXM735438) = formaldehyde (MNXM1364673) + methanethiol (MNXM652) + NAD(+) (MNXM8) + H2O (WATER)
Mass and charge balanced.
Compounds:
- NADH (MNXM10; chebi:57945), C21H27N7O14P2, charge -2, SMILES NC(=O)C1=CN([C@@H]2O[C@H](COP(=O)([O-])OP(=O)([O-])OC[C@H]3O[C@@H](N4C=NC5=C4N=CN=C5N)[C@H](O)[C@@H]3O)[C@@H](O)[C@H]2O)C=CC1
- H(+) (MNXM1; mnx:PROTON), H, charge 1, SMILES [H+]
- dimethyl sulfide (MNXM444; chebi:17437), C2H6S, charge 0, SMILES CSC
- O2 (MNXM735438; chebi:15379), O2, charge 0, SMILES O=O
- formaldehyde (MNXM1364673; chebi:16842), CH2O, charge 0, SMILES [H]C([H])=O
- methanethiol (MNXM652; chebi:16007), CH4S, charge 0, SMILES [H]SC([H])([H])[H]
- NAD(+) (MNXM8; chebi:57540), C21H26N7O14P2, charge -1, SMILES NC(=O)C1=CC=C[N+]([C@@H]2O[C@H](COP(=O)([O-])OP(=O)([O-])OC[C@H]3O[C@@H](N4C=NC5=C4N=CN=C5N)[C@H](O)[C@@H]3O)[C@@H](O)[C@H]2O)=C1
- H2O (WATER; mnx:WATER), H2O, charge 0, SMILES [H]O[H]

The same reaction in each source database:
- KEGG: Dimethyl sulfide + Oxygen + NADH + H+ <=> Methanethiol + Formaldehyde + NAD+ + H2O
- MetaCyc: dimethyl sulfide + dioxygen + NADH + H+ => methanethiol + formaldehyde + H2O + NAD+
- Rhea: dimethyl sulfide + NADH + O2 + H(+) = methanethiol + formaldehyde + NAD(+) + H2O
- ModelSEED: NADH + O2 + H+ + Methyl sulfide = H2O + NAD + Formaldehyde + MTTL

Names: dimethyl sulfide,NADH:oxygen oxidoreductase; R09786; dimethyl-sulfide monooxygenase; dimethylsulfide monooxygenase; dissimilatory dimethyl-sulfide monooxygenase
EC numbers: 1.14.13.131 (dissimilatory dimethyl-sulfide monooxygenase)
Source identifiers: KEGG R09786, MetaCyc RXN-9740, Rhea 31355, ModelSEED rxn16628
MetaNetX MNXR113190
